Dipterocarpol
KEGG compound C08622

Properties:
* Formula: C30H50O2
* Exact mass: 442.3811
* Mol weight: 442.72

Classification:
* Lipids > PR  Prenol lipids > PR01 Isoprenoids > PR0106 C30 isoprenoids (triterpenes) > PR010608 Dammarane triterpenoids
* Phytochemical compounds > Terpenoids > Triterpenoids (C30) > Dammarenes

Cross-references:
* CAS: 471-69-2
* PubChem: 10815
* KNApSAcK: C00003743
* NIKKAJI: J12.040E
